NPAS1 (neuronal PAS domain protein 1)
Homo sapiens, OmniPath curated transcription factor targets

Targets, with the resources that list them (1):
- TH (tyrosine hydroxylase): CollecTRI, ExTRI, GEREDB, SIGNOR; PMID 17457889
